MNXR133806: reaction in the MetaNetX namespace

Reaction: NADH + codeinone = hydrocodone + NAD(+)
Mass and charge balanced.

The same reaction in each source database:
- SABIO-RK 9567: NADH + H+ + 7,8-Didehydro-4,5-epoxy-3-methoxy-17-methoxy-(5_)-morphinan-6-one = NAD+ + Hydrocodone
